MNXR195721: R03367

Reaction: (E)-caffeate (MNXM1370997) + H(+) (MNXM1) = CO2 (MNXM13) + 3,4-dihydroxystyrene (MNXM9958)
Mass and charge balanced.
Compounds:
- (E)-caffeate (MNXM1370997; chebi:57770), C9H7O4, charge -1, SMILES O=C([O-])/C=C/C1=CC(O)=C(O)C=C1
- H(+) (MNXM1; mnx:PROTON), H, charge 1, SMILES [H+]
- CO2 (MNXM13; chebi:16526), CO2, charge 0, SMILES O=C=O
- 3,4-dihydroxystyrene (MNXM9958; chebi:1390), C8H8O2, charge 0, SMILES C=CC1=CC=C(O)C(O)=C1
EC numbers: 4.1.1.-; 4.1.1.102 (phenacrylate decarboxylase)

The same reaction in each source database:
- KEGG R03367: Caffeate <=> 3,4-Dihydroxystyrene + CO2
- MetaCyc RXN-21078: trans-caffeate + H+ => 3,4-dihydroxystyrene + CO2
- ModelSEED rxn02415 (R03367): H+ + Caffeate = CO2 + 3,4-Dihydroxystyrene
